TSC22D4: pathway-derived functional interactions
Reactome functional interaction network. Organism: Homo sapiens.

- TSC22D4 is acted on by [expression control] ZNF263.